CHP1 (Homo sapiens): relations recorded in HumanCyc
The pairs below are inferred automatically from reactions and complexes. Any citations are for those, not for the pair itself.

CHP1 catalyses a step that precedes the step catalysed by GALNT1 [PMID 7592619, 8690719]; GALNT10; GALNT11; GALNT12; GALNT13; GALNT14; GALNT15; GALNT16; GALNT17; GALNT18; GALNT2; GALNT3; GALNT4; GALNT5; GALNT6; GALNT7; GALNT8; GALNT9; GALNTL6; OGT [PMID 2137449]; SELENOO [PMID 30270044].